Text mining of the figure suggests these Homo sapiens genes: CD4, GSK3B, FYN, GCLC, NQO1, CAT

Caption: Schematic illustration of the protective effects of hPMSCs on CD4+ T cells senescence. Aging is accompanied by decreased activation of Nrf2 antioxidant pathway and dysfunction of redox metabolism in CD4+ T cells. hPMSCs attenuate CD4+ T cells senescence via activating Nrf2-mediated exogenous antioxidant defenses. hPMSCs improve Nrf2 activation mediated by increasing phosphorylation of Akt pathway and inhibiting Fyn-mediated degradation of Nrf2
Paper: hPMSCs protects against d-galactose-induced oxidative damage of CD4+ T cells through activating Akt-mediated Nrf2 antioxidant signaling. Yanlian Xiong, et al. Stem Cell Res Ther. 2020;11:468. PMC7641865, F8
Pathway figure: The protective effects of hPMSCs on CD4+ T cells senescence
